Pathway figure: Function of JNK/SAPK scaffolds in organizing the MKKK-MKK4/MKK7- JNK signaling module
Paper: The c-Jun Kinase/Stress-activated Pathway: Regulation, Function and Role in Human Disease. Gary L. Johnson, et al. Biochim Biophys Acta. ;1773(8):1341-1348. PMC1995559, Figure 3

Caption: Function of JNK/SAPK scaffolds in organizing the MKKK-MKK4/MKK7- JNK signaling module. Known JNK scaffold proteins are listed in the box. See text for discussion.
